Equation: (2R,3S)-3-methylmalate + NAD(+) = 2-oxobutanoate + CO2 + NADH
Left side:
- (2R,3S)-3-methylmalate [D-erythro-3-methylmalate(2−)]: CHEBI:58511; formula C5H6O5, charge -2; SMILES C[C@H](C(=O)[O-])[C@@H](O)C(=O)[O-]
- NAD(+) [NAD(1−)]: CHEBI:57540; formula C21H26N7O14P2, charge -1; SMILES NC(=O)c1ccc[n+]([C@@H]2O[C@H](COP(=O)([O-])OP(=O)([O-])OC[C@H]3O[C@@H](n4cnc5c(N)ncnc54)[C@H](O)[C@@H]3O)[C@@H](O)[C@H]2O)c1
Right side:
- 2-oxobutanoate: CHEBI:16763; formula C4H5O3, charge -1; SMILES CCC(=O)C(=O)[O-]
- CO2 [carbon dioxide]: CHEBI:16526; formula CO2, charge 0; SMILES O=C=O
- NADH [NADH(2−)]: CHEBI:57945; formula C21H27N7O14P2, charge -2; SMILES NC(=O)C1=CN([C@@H]2O[C@H](COP(=O)([O-])OP(=O)([O-])OC[C@H]3O[C@@H](n4cnc5c(N)ncnc54)[C@H](O)[C@@H]3O)[C@@H](O)[C@H]2O)C=CC1
Reaction SMILES (left to right): C[C@H](C(=O)[O-])[C@@H](O)C(=O)[O-].NC(=O)C1=CC=C[N+]([C@@H]2O[C@H](COP(=O)([O-])OP(=O)([O-])OC[C@H]3O[C@@H](N4C=NC5=C4N=CN=C5N)[C@H](O)[C@@H]3O)[C@@H](O)[C@H]2O)=C1>>CCC(=O)C(=O)[O-].O=C=O.NC(=O)C1=CN([C@@H]2O[C@H](COP(=O)([O-])OP(=O)([O-])OC[C@H]3O[C@@H](N4C=NC5=C4N=CN=C5N)[C@H](O)[C@@H]3O)[C@@H](O)[C@H]2O)C=CC1
Status: approved, chemically balanced.

Enzymes curated in Swiss-Prot (1 proteins, 1 organisms):
- Methanocaldococcus jannaschii (strain ATCC 43067 / DSM 2661 / JAL-1 / JCM 10045 / NBRC 100440) (Methanococcus jannaschii): leuB (Q58130; experimental; PMID:17449626)

Literature: PMID:17449626

Enzyme classification: EC 1.1.1.n5, 3-methylmalate dehydrogenase
Cross-references: MetaCyc RXN-7745; KEGG R00994
Rhea entry RHEA:32715.
